Candidate Homo sapiens genes, from OCR of the figure and alias matching: MTOR, IRS1, RICTOR, PDK1, PTEN, TSC1, SGK3, TSC2, RHEB

Caption: PI3K signaling. Activated RTKs activate class I PI3K through direct binding or through tyrosine phosphorylation of scaffolding adaptors, such as IRS1, which then bind and activate PI3K. PI3K phosphorylates PIP2 to generate PIP3 in a reaction that can be reversed by PTEN. PDK-1 and PKB bind to PIP3 at the plasma membrane, and signal to multiple downstream targets such as SGK3 and S6K and GSK-3, respectively. RTK signaling also activates mTORC-2 which phosphorylates PKB. PKB activates mTORC-1 through phosphorylation of TSC2 within the TCS1–TCS2 complex, which blocks the ability of TSC2 to act as a GTP-ase-activating protein for Rheb. Accumulated Rheb-GTP activates mTORC-1 which phosphorylates downstream targets such as 4E-BP1.
Paper: Signals Controlling Un-Differentiated States in Embryonic Stem and Cancer Cells: Role of the Phosphatidylinositol 3′ Kinase Pathway. Daniel Voskas, et al. J Cell Physiol. 2014 Oct;229(10):1312-1322. PMC4258093, F1
Pathway figure: PI3K signaling
